[histone H3]-lysine(9) N-trimethyltransferase
Rhea reaction RHEA:60276

Enzyme classification: EC 2.1.1.355, [histone H3]-lysine(9) N-trimethyltransferase
Equation: L-lysyl(9)-[histone H3] + 3 S-adenosyl-L-methionine = N(6),N(6),N(6)-trimethyl-L-lysyl(9)-[histone H3] + 3 S-adenosyl-L-homocysteine + 3 H(+)
Participants:
- L-lysyl(9)-[histone H3]: GENERIC:15546; reactive part L-lysine residue (CHEBI:29969, position 9)
- 3 x S-adenosyl-L-methionine [S-adenosyl-L-methionine zwitterion]: CHEBI:59789; formula C15H23N6O5S, charge 1; SMILES C[S+](CC[C@H]([NH3+])C(=O)[O-])C[C@H]1O[C@@H](n2cnc3c(N)ncnc32)[C@H](O)[C@@H]1O
- N(6),N(6),N(6)-trimethyl-L-lysyl(9)-[histone H3]: GENERIC:15538; reactive part N(6),N(6),N(6)-trimethyl-L-lysine residue (CHEBI:61961, position 9)
- 3 x S-adenosyl-L-homocysteine [S-adenosyl-L-homocysteine zwitterion]: CHEBI:57856; formula C14H20N6O5S, charge 0; SMILES Nc1ncnc2c1ncn2[C@@H]1O[C@H](CSCC[C@H]([NH3+])C(=O)[O-])[C@@H](O)[C@H]1O
- 3 x H(+) [hydron]: CHEBI:15378; formula H, charge 1; SMILES [H+]
Reaction SMILES (left to right): *N[C@@H](CCCC[NH3+])C(*)=O.C[S+](CC[C@H]([NH3+])C(=O)[O-])C[C@H]1O[C@@H](N2C=NC3=C2N=CN=C3N)[C@H](O)[C@@H]1O.C[S+](CC[C@H]([NH3+])C(=O)[O-])C[C@H]1O[C@@H](N2C=NC3=C2N=CN=C3N)[C@H](O)[C@@H]1O.C[S+](CC[C@H]([NH3+])C(=O)[O-])C[C@H]1O[C@@H](N2C=NC3=C2N=CN=C3N)[C@H](O)[C@@H]1O>>*N[C@@H](CCCC[N+](C)(C)C)C(*)=O.NC1=NC=NC2=C1N=CN2[C@@H]1O[C@H](CSCC[C@H]([NH3+])C(=O)[O-])[C@@H](O)[C@H]1O.NC1=NC=NC2=C1N=CN2[C@@H]1O[C@H](CSCC[C@H]([NH3+])C(=O)[O-])[C@@H](O)[C@H]1O.NC1=NC=NC2=C1N=CN2[C@@H]1O[C@H](CSCC[C@H]([NH3+])C(=O)[O-])[C@@H](O)[C@H]1O.[H+].[H+].[H+]
Status: approved, chemically balanced.
Gene Ontology function: GO:0140949 histone H3K9 trimethyltransferase activity
Cross-references: MetaCyc RXN-20617
Comment: Multi-step reaction: RHEA:60280 + RHEA:60284 + RHEA:60288
Specific form of: L-lysyl-[protein] + 3 S-adenosyl-L-methionine = N(6),N(6),N(6)-trimethyl-L-lysyl-[protein] + 3 S-adenosyl-L-homocysteine + 3 H(+) (RHEA:54192)

Enzymes curated in Swiss-Prot (14 proteins, 11 organisms):
- Caenorhabditis elegans: set-26, Histone-lysine N-methyltransferase set-26 (Q9U263; experimental; PMID:24685137)
- Drosophila melanogaster (Fruit fly): trx, Histone-lysine N-methyltransferase trithorax (P20659; physiological direction left-to-right; experimental; PMID:12408863); Su(var)3-9, Histone-lysine N-methyltransferase Su(var)3-9 (P45975; experimental; PMID:11867540); egg, Histone-lysine N-methyltransferase eggless (Q32KD2)
- Mus musculus (Mouse): Prdm9, Histone-lysine N-methyltransferase PRDM9 (Q96EQ9; physiological direction left-to-right; experimental; PMID:27362481)
- Neurospora crassa (strain ATCC 24698 / 74-OR23-1A / CBS 708.71 / DSM 1257 / FGSC 987): dim-5, Histone-lysine N-methyltransferase, H3 lysine-9 specific dim-5 (Q8X225; experimental; PMID:12372305, PMID:12679815, PMID:12887903)
- Schizosaccharomyces pombe (strain 972 / ATCC 24843) (Fission yeast): clr4, Histone-lysine N-methyltransferase, H3 lysine-9 specific (O60016; experimental; PMID:11283354)
- Danio rerio (Zebrafish) (Brachydanio rerio): prdm9, Histone-lysine N-methyltransferase PRDM9 (Q6P2A1; physiological direction left-to-right; by similarity)
- Drosophila pseudoobscura pseudoobscura (Fruit fly): egg, Histone-lysine N-methyltransferase eggless (Q28Z18); Su(var)3-9, Histone-lysine N-methyltransferase Su(var)3-9 (Q294B9; by similarity)
- Drosophila virilis (Fruit fly): trx, Histone-lysine N-methyltransferase trithorax (Q24742; by similarity)
- Fusarium mangiferae (Mango malformation disease fungus): KMT1, Histone-lysine N-methyltransferase, H3 lysine-9 specific KMT1 (A0A1L7TZE5; physiological direction left-to-right; curator inference)
- Homo sapiens (Human): PRDM9, Histone-lysine N-methyltransferase PRDM9 (Q9NQV7; physiological direction left-to-right; by similarity)
- Rattus norvegicus (Rat): Prdm9, Histone-lysine N-methyltransferase PRDM9 (P0C6Y7; physiological direction left-to-right; by similarity)

Literature: PMID:11094092, PMID:11867540, PMID:20084102, PMID:11959841, PMID:12130538, PMID:14633678
